Cell Autonomous Role of PTEN in Regulating Castration-Resistant Prostate Cancer Growth
Cell Autonomous Role of PTEN in Regulating Castration-Resistant Prostate Cancer Growth. David J Mulholland, et al. Cancer Cell. ;19(6):792-804. PMC3157296, F8

By regulating EGR1, c-JUN and EZH2 expression and activities, PTEN loss suppresses AR transcription factor activity and output, leading to reduced prostate epithelial differentiation and survival. Collaboratively, PTEN loss activates the PI3K/AKT signaling pathway and reduces the AR-regulated FKBP5-PHLPP negative feedback loop to AKT activation, further enhances AKT activation, leading to androgen/AR-independent prostate epithelial proliferation.

Text mining of the figure suggests these Homo sapiens genes: EZH2, EGR1, AR, PTEN, JUN, FKBP5, MTOR
